Pathway: phospholipid metabolism
Organism: Alkaliphilus metalliredigens (strain QYMF)

Class: Lipid metabolism

Member: Phosphate acyltransferase, gene plsX (Amet_2759), UniProt A6TRU2, EC 2.3.1.274
  a fatty acyl-[ACP] + phosphate = an acyl phosphate + holo-[ACP] [RHEA:42292]
  Location: Cytoplasm
  Function: Catalyzes the reversible formation of acyl-phosphate (acyl-PO(4)) from acyl-[acyl-carrier-protein] (acyl-ACP). This enzyme utilizes acyl-ACP as fatty acyl donor, but not acyl-CoA.
  Evidence for the pathway: by sequence model
Member: Glycerol-3-phosphate acyltransferase, gene plsY (Amet_2856), UniProt A6TS38, EC 2.3.1.275
  an acyl phosphate + sn-glycerol 3-phosphate = a 1-acyl-sn-glycero-3-phosphate + phosphate [RHEA:34075]
  Location: Cell membrane; Multi-pass membrane protein
  Evidence for the pathway: by sequence model
